A mathematical model

Component parameters
  values: Ko = 5.4 mM, Nao = 140 mM, Cao = 1.8 mM, GNa = 23 mS per uF, IbarNaK = 1.8 uA per uF, pCa_max = 0.5 cm per sec, IbarNCX = 4.5 uA per uF, Vmax_SRCaP = 0.0053114 mM per msec, ks = 25 per msec
  epi = 1
  R = 8314
  Frdy = 96485
  Temp = 310
  FoRT = Frdy / (R * Temp)
  Cmem = 1.381e-10
  Qpow = (Temp - 310) / 10
  cellLength = 100
  cellRadius = 10.25
  junctionLength = 0.16
  junctionRadius = 0.015
  distSLcyto = 0.45
  distJuncSL = 0.5
  DcaJuncSL = 1.64e-06
  DcaSLcyto = 1.22e-06
  DnaJuncSL = 1.09e-05
  DnaSLcyto = 1.79e-05
  Vcell = pi * cellRadius^2 * cellLength * 1e-15
  Vmyo = 0.65 * Vcell
  Vsr = 0.035 * Vcell
  Vsl = 0.02 * Vcell
  Vjunc = 0.0539 * 0.01 * Vcell
  SAjunc = 20150 * pi * 2 * junctionLength * junctionRadius
  SAsl = pi * 2 * cellRadius * cellLength
  J_ca_juncsl = 8.2413e-13
  J_ca_slmyo = 3.2743e-12
  J_na_juncsl = 1.8313e-14
  J_na_slmyo = 1.6386e-12
  Fjunc = 0.11
  Fsl = 1 - Fjunc
  Fjunc_CaL = 0.9
  Fsl_CaL = 1 - Fjunc_CaL
  Cli = 15
  Clo = 150
  Mgi = 1
  ena_junc = 1 / FoRT * ln(Nao / Na_j)
  ena_sl = 1 / FoRT * ln(Nao / Na_sl)
  ek = 1 / FoRT * ln(Ko / K_i)
  eca_junc = 1 / FoRT / 2 * ln(Cao / Ca_j)
  eca_sl = 1 / FoRT / 2 * ln(Cao / Ca_sl)
  ecl = 1 / FoRT * ln(Cli / Clo)
  GNaB = 0.000597
  KmNaip = 11
  KmKo = 1.5
  Q10NaK = 1.63
  Q10KmNai = 1.39
  pNaK = 0.01833
  gkp = 2 * 0.001
  GClCa = 0.5 * 0.109625
  GClB = 1 * 0.009
  KdClCa = 0.1
  pNa = 0.5 * 1.5e-08
  pCa = pCa_max * 0.00054
  pK = 0.5 * 2.7e-07
  Q10CaL = 1.8
  KmCai = 0.00359
  KmCao = 1.3
  KmNai = 12.29
  KmNao = 87.5
  ksat = 0.32
  nu = 0.27
  Kdact = 0.00015
  Q10NCX = 1.57
  IbarSLCaP = 0.0673
  KmPCa = 0.0005
  GCaB = 0.0005513
  Q10SLCaP = 2.35
  Q10SRCaP = 2.6
  Kmf = 0.000246
  Kmr = 1.7
  hillSRCaP = 1.787
  koCa = 10
  kom = 0.06
  kiCa = 0.5
  kim = 0.005
  ec50SR = 0.45
  Bmax_Naj = 7.561
  Bmax_Nasl = 1.65
  koff_na = 0.001
  kon_na = 0.0001
  Bmax_TnClow = 0.07
  koff_tncl = 0.0196
  kon_tncl = 32.7
  Bmax_TnChigh = 0.14
  koff_tnchca = 3.2e-05
  kon_tnchca = 2.37
  koff_tnchmg = 0.00333
  kon_tnchmg = 0.003
  Bmax_CaM = 0.024
  koff_cam = 0.238
  kon_cam = 34
  Bmax_myosin = 0.14
  koff_myoca = 0.00046
  kon_myoca = 13.8
  koff_myomg = 5.7e-05
  kon_myomg = 0.0157
  Bmax_SR = 19 * 0.0009
  koff_sr = 0.06
  kon_sr = 100
  Bmax_SLlowsl = 0.0374 * Vmyo / Vsl
  Bmax_SLlowj = 0.0046 * Vmyo / Vjunc * 0.1
  koff_sll = 1.3
  kon_sll = 100
  Bmax_SLhighsl = 0.0134 * Vmyo / Vsl
  Bmax_SLhighj = 0.00165 * Vmyo / Vjunc * 0.1
  koff_slh = 0.03
  kon_slh = 100
  Bmax_Csqn = 0.14 * Vmyo / Vsr
  koff_csqn = 65
  kon_csqn = 100
Component I_Na
  values: m = 0.00381858, h = 0.625087, j = 0.623325, shift_INa_inact = 0 mV, perc_reduced_inact_for_IpNa = 0
  mss = 1 / (1 + exp((-(56.86 + V_m)) / 9.03))^2
  taum = 0.1292 * exp(-((V_m + 45.79) / 15.54)^2) + 0.06487 * exp(-((V_m - 4.823) / 51.12)^2)
  ah = {0 if V_m >= -40; otherwise 0.057 * exp((-(V_m + 80 - shift_INa_inact)) / 6.8)}
  bh = {0.77 / (0.13 * (1 + exp((-(V_m + 10.66 - shift_INa_inact)) / 11.1))) if V_m >= -40; otherwise 2.7 * exp(0.079 * (V_m - shift_INa_inact)) + 310000 * exp(0.3485 * (V_m - shift_INa_inact))}
  tauh = 1 / (ah + bh)
  hss = 1 * (1 - perc_reduced_inact_for_IpNa / 100) / (1 + exp((V_m + 71.55 - shift_INa_inact) / 7.43))^2 + perc_reduced_inact_for_IpNa / 100
  aj = {0 if V_m >= -40; otherwise ((-25428) * exp(0.2444 * (V_m - shift_INa_inact)) - 6.948e-06 * exp((-0.04391) * (V_m - shift_INa_inact))) * (V_m + 37.78) / (1 + exp(0.311 * (V_m + 79.23 - shift_INa_inact)))}
  bj = {0.6 * exp(0.057 * (V_m - shift_INa_inact)) / (1 + exp((-0.1) * (V_m + 32 - shift_INa_inact))) if V_m >= -40; otherwise 0.02424 * exp((-0.01052) * (V_m - shift_INa_inact)) / (1 + exp((-0.1378) * (V_m + 40.14 - shift_INa_inact)))}
  tauj = 1 / (aj + bj)
  jss = 1 * (1 - perc_reduced_inact_for_IpNa / 100) / (1 + exp((V_m + 71.55 - shift_INa_inact) / 7.43))^2 + perc_reduced_inact_for_IpNa / 100
  d(m)/dtime = (mss - m) / taum
  d(h)/dtime = (hss - h) / tauh
  d(j)/dtime = (jss - j) / tauj
  I_Na_junc = Fjunc * GNa * m^3 * h * j * (V_m - ena_junc)
  I_Na_sl = Fsl * GNa * m^3 * h * j * (V_m - ena_sl)
  I_Na = I_Na_junc + I_Na_sl
Component I_NaBK
  I_nabk_junc = Fjunc * GNaB * (V_m - ena_junc)
  I_nabk_sl = Fsl * GNaB * (V_m - ena_sl)
  I_nabk = I_nabk_junc + I_nabk_sl
Component I_NaK
  sigma = (exp(Nao / 67.3) - 1) / 7
  fnak = 1 / (1 + 0.1245 * exp((-0.1) * V_m * FoRT) + 0.0365 * sigma * exp((-V_m) * FoRT))
  I_nak_junc = Fjunc * IbarNaK * fnak * Ko / (1 + (KmNaip / Na_j)^4) / (Ko + KmKo)
  I_nak_sl = Fsl * IbarNaK * fnak * Ko / (1 + (KmNaip / Na_sl)^4) / (Ko + KmKo)
  I_nak = I_nak_junc + I_nak_sl
Component I_Kr
  values: gkr_max = 0.035 mS per uF, x_kr = 0.0217336
  gkr = gkr_max * sqrt(Ko / 5.4)
  xrss = 1 / (1 + exp((-(V_m + 10)) / 5))
  tauxr = 550 / (1 + exp((-22 - V_m) / 9)) * 6 / (1 + exp((V_m - (-11)) / 9)) + 230 / (1 + exp((V_m - (-40)) / 20))
  d(x_kr)/dtime = (xrss - x_kr) / tauxr
  rkr = 1 / (1 + exp((V_m + 74) / 24))
  I_kr = gkr * x_kr * rkr * (V_m - ek)
Component I_Kp
  kp_kp = 1 / (1 + exp(7.488 - V_m / 5.98))
  I_kp_junc = Fjunc * gkp * kp_kp * (V_m - ek)
  I_kp_sl = Fsl * gkp * kp_kp * (V_m - ek)
  I_kp = I_kp_junc + I_kp_sl
Component I_Ks
  values: GKs_factor = 1, gks_sl = 0.0035 mS per uF, x_ks = 0.00428982
  eks = 1 / FoRT * ln((Ko + pNaK * Nao) / (K_i + pNaK * Na_i))
  gks_junc = 0.0035
  xsss = 1 / (1 + exp((-(V_m + 3.8)) / 14.25))
  tauxs = 990.1 / (1 + exp((-(V_m + 2.436)) / 14.12))
  d(x_ks)/dtime = (xsss - x_ks) / tauxs
  I_ks_junc = GKs_factor * Fjunc * gks_junc * x_ks^2 * (V_m - eks)
  I_ks_sl = GKs_factor * Fsl * gks_sl * x_ks^2 * (V_m - eks)
  GKs_total = GKs_factor * (Fjunc * gks_junc + Fsl * gks_sl)
  I_ks = GKs_total * x_ks^2 * (V_m - eks)
Component I_to
  values: GtoSlow_factor = 1, GtoFast_factor = 1, x_to_s = 0.000441539, y_to_s = 0.784875, x_to_f = 0.000441531, y_to_f = 0.999996
  GtoSlow = {GtoSlow_factor * 1 * 0.13 * 0.12 if epi = 1; otherwise GtoSlow_factor * 0.13 * 0.3 * 0.964}
  GtoFast = {GtoFast_factor * 1 * 0.13 * 0.88 if epi = 1; otherwise GtoFast_factor * 0.13 * 0.3 * 0.036}
  xtoss = 1 / (1 + exp((-(V_m - 19)) / 13))
  ytoss = 1 / (1 + exp((V_m + 19.5) / 5))
  tauxtos = 9 / (1 + exp((V_m + 3) / 15)) + 0.5
  tauytos = 800 / (1 + exp((V_m + 60) / 10)) + 30
  d(x_to_s)/dtime = (xtoss - x_to_s) / tauxtos
  d(y_to_s)/dtime = (ytoss - y_to_s) / tauytos
  I_tos = GtoSlow * x_to_s * y_to_s * (V_m - ek)
  tauxtof = 8.5 * exp(-((V_m + 45) / 50)^2) + 0.5
  tauytof = 85 * exp((-(V_m + 40)^2) / 220) + 7
  d(x_to_f)/dtime = (xtoss - x_to_f) / tauxtof
  d(y_to_f)/dtime = (ytoss - y_to_f) / tauytof
  I_tof = GtoFast * x_to_f * y_to_f * (V_m - ek)
  I_to = I_tos + I_tof
Component I_Ki
  values: g_ki = 0.35 mS per uF
  aki = 1.02 / (1 + exp(0.2385 * (V_m - ek - 59.215)))
  bki = (0.49124 * exp(0.08032 * (V_m + 5.476 - ek)) + exp(0.06175 * (V_m - ek - 594.31))) / (1 + exp((-0.5143) * (V_m - ek + 4.753)))
  kiss = aki / (aki + bki)
  I_ki = 1 * g_ki * sqrt(Ko / 5.4) * kiss * (V_m - ek)
Component I_ClCa
  I_ClCa_junc = Fjunc * GClCa / (1 + KdClCa / Ca_j) * (V_m - ecl)
  I_ClCa_sl = Fsl * GClCa / (1 + KdClCa / Ca_sl) * (V_m - ecl)
  I_ClCa = I_ClCa_junc + I_ClCa_sl
  I_Clbk = GClB * (V_m - ecl)
Component I_Ca
  values: d = 2.93982e-06, f = 0.995117, f_Ca_Bj = 0.0246142, f_Ca_Bsl = 0.0152417
  fss = 1 / (1 + exp((V_m + 35) / 9)) + 0.6 / (1 + exp((50 - V_m) / 20))
  dss = 1 / (1 + exp((-(V_m + 5)) / 6))
  taud = 1 * dss * (1 - exp((-(V_m + 5)) / 6)) / (0.035 * (V_m + 5))
  tauf = 1 / (0.0197 * exp(-(0.0337 * (V_m + 14.5))^2) + 0.02)
  d(d)/dtime = (dss - d) / taud
  d(f)/dtime = (fss - f) / tauf
  d(f_Ca_Bj)/dtime = 1.7 * Ca_j / 1 * (1 - f_Ca_Bj) - 0.0119 * f_Ca_Bj
  d(f_Ca_Bsl)/dtime = 1.7 * Ca_sl / 1 * (1 - f_Ca_Bsl) - 0.0119 * f_Ca_Bsl
  fcaCaMSL = 0
  fcaCaj = 0
  ibarca_j = pCa * 4 * V_m * Frdy * FoRT * (0.341 * Ca_j * exp(2 * V_m * FoRT) - 0.341 * Cao) / (exp(2 * V_m * FoRT) - 1)
  ibarca_sl = pCa * 4 * V_m * Frdy * FoRT * (0.341 * Ca_sl * exp(2 * V_m * FoRT) - 0.341 * Cao) / (exp(2 * V_m * FoRT) - 1)
  ibark = pK * V_m * Frdy * FoRT * (0.75 * K_i * exp(V_m * FoRT) - 0.75 * Ko) / (exp(V_m * FoRT) - 1)
  ibarna_j = pNa * V_m * Frdy * FoRT * (0.75 * Na_j * exp(V_m * FoRT) - 0.75 * Nao) / (exp(V_m * FoRT) - 1)
  ibarna_sl = pNa * V_m * Frdy * FoRT * (0.75 * Na_sl * exp(V_m * FoRT) - 0.75 * Nao) / (exp(V_m * FoRT) - 1)
  I_Ca_junc = Fjunc_CaL * ibarca_j * d * f * (1 - f_Ca_Bj + fcaCaj) * Q10CaL^Qpow * 0.45 * 1
  I_Ca_sl = Fsl_CaL * ibarca_sl * d * f * (1 - f_Ca_Bsl + fcaCaMSL) * Q10CaL^Qpow * 0.45 * 1
  I_Ca = I_Ca_junc + I_Ca_sl
  I_CaK = ibark * d * f * (Fjunc_CaL * (fcaCaj + 1 - f_Ca_Bj) + Fsl_CaL * (fcaCaMSL + 1 - f_Ca_Bsl)) * Q10CaL^Qpow * 0.45 * 1
  I_CaNa_junc = Fjunc_CaL * ibarna_j * d * f * (1 - f_Ca_Bj + fcaCaj) * Q10CaL^Qpow * 0.45 * 1
  I_CaNa_sl = Fsl_CaL * ibarna_sl * d * f * (1 - f_Ca_Bsl + fcaCaMSL) * Q10CaL^Qpow * 0.45 * 1
  I_CaNa = I_CaNa_junc + I_CaNa_sl
  I_Catot = I_Ca + I_CaK + I_CaNa
Component I_NCX
  Ka_junc = 1 / (1 + (Kdact / Ca_j)^2)
  Ka_sl = 1 / (1 + (Kdact / Ca_sl)^2)
  s1_junc = exp(nu * V_m * FoRT) * Na_j^3 * Cao
  s1_sl = exp(nu * V_m * FoRT) * Na_sl^3 * Cao
  s2_junc = exp((nu - 1) * V_m * FoRT) * Nao^3 * Ca_j
  s3_junc = KmCai * Nao^3 * (1 + (Na_j / KmNai)^3) + KmNao^3 * Ca_j * (1 + Ca_j / KmCai) + KmCao * Na_j^3 + Na_j^3 * Cao + Nao^3 * Ca_j
  s2_sl = exp((nu - 1) * V_m * FoRT) * Nao^3 * Ca_sl
  s3_sl = KmCai * Nao^3 * (1 + (Na_sl / KmNai)^3) + KmNao^3 * Ca_sl * (1 + Ca_sl / KmCai) + KmCao * Na_sl^3 + Na_sl^3 * Cao + Nao^3 * Ca_sl
  I_ncx_junc = Fjunc * IbarNCX * Q10NCX^Qpow * Ka_junc * (s1_junc - s2_junc) / s3_junc / (1 + ksat * exp((nu - 1) * V_m * FoRT))
  I_ncx_sl = Fsl * IbarNCX * Q10NCX^Qpow * Ka_sl * (s1_sl - s2_sl) / s3_sl / (1 + ksat * exp((nu - 1) * V_m * FoRT))
  I_ncx = I_ncx_junc + I_ncx_sl
Component I_PCa
  I_pca_junc = Fjunc * Q10SLCaP^Qpow * IbarSLCaP * Ca_j^1.6 / (KmPCa^1.6 + Ca_j^1.6)
  I_pca_sl = Fsl * Q10SLCaP^Qpow * IbarSLCaP * Ca_sl^1.6 / (KmPCa^1.6 + Ca_sl^1.6)
  I_pca = I_pca_junc + I_pca_sl
Component I_CaBK
  I_cabk_junc = Fjunc * GCaB * (V_m - eca_junc)
  I_cabk_sl = Fsl * GCaB * (V_m - eca_sl)
  I_cabk = I_cabk_junc + I_cabk_sl
Component SR_Fluxes
  values: Ry_Rr = 0.891022 mM, Ry_Ro = 7.37485e-07 mM, Ry_Ri = 9.01984e-08 mM, SR_leak_max = 5.348e-06 per msec
  MaxSR = 15
  MinSR = 1
  kCaSR = MaxSR - (MaxSR - MinSR) / (1 + (ec50SR / Ca_sr)^2.5)
  koSRCa = koCa / kCaSR
  kiSRCa = kiCa * kCaSR
  RI = 1 - Ry_Rr - Ry_Ro - Ry_Ri
  d(Ry_Rr)/dtime = kim * RI - kiSRCa * Ca_j * Ry_Rr - (koSRCa * Ca_j^2 * Ry_Rr - kom * Ry_Ro)
  d(Ry_Ro)/dtime = koSRCa * Ca_j^2 * Ry_Rr - kom * Ry_Ro - (kiSRCa * Ca_j * Ry_Ro - kim * Ry_Ri)
  d(Ry_Ri)/dtime = kiSRCa * Ca_j * Ry_Ro - kim * Ry_Ri - (kom * Ry_Ri - koSRCa * Ca_j^2 * RI)
  J_SRCarel = ks * Ry_Ro / 1 * (Ca_sr - Ca_j)
  J_serca = Q10SRCaP^Qpow * Vmax_SRCaP * ((Ca_i / Kmf)^hillSRCaP - (Ca_sr / Kmr)^hillSRCaP) / (1 + (Ca_i / Kmf)^hillSRCaP + (Ca_sr / Kmr)^hillSRCaP)
  J_SRleak = SR_leak_max * (Ca_sr - Ca_j)
Component Na_Buffers
  values: Na_Bj = 3.43545 mM, Na_Bsl = 0.749601 mM
  d(Na_Bj)/dtime = dNa_Bj_dt
  dNa_Bj_dt = kon_na * Na_j * (Bmax_Naj - Na_Bj) - koff_na * Na_Bj
  d(Na_Bsl)/dtime = dNa_Bsl_dt
  dNa_Bsl_dt = kon_na * Na_sl * (Bmax_Nasl - Na_Bsl) - koff_na * Na_Bsl
Component Cytosolic_Ca_Buffers
  values: Tn_CL = 0.00893708 mM, Tn_CHc = 0.117446 mM, Tn_CHm = 0.0105997 mM, CaM = 0.000295654 mM, Myo_c = 0.00192645 mM, Myo_m = 0.137557 mM, SRB = 0.00217415 mM
  d(Tn_CL)/dtime = kon_tncl * Ca_i * (Bmax_TnClow - Tn_CL) - koff_tncl * Tn_CL
  d(Tn_CHc)/dtime = kon_tnchca * Ca_i * (Bmax_TnChigh - Tn_CHc - Tn_CHm) - koff_tnchca * Tn_CHc
  d(Tn_CHm)/dtime = kon_tnchmg * Mgi * (Bmax_TnChigh - Tn_CHc - Tn_CHm) - koff_tnchmg * Tn_CHm
  d(CaM)/dtime = kon_cam * Ca_i * (Bmax_CaM - CaM) - koff_cam * CaM
  d(Myo_c)/dtime = kon_myoca * Ca_i * (Bmax_myosin - Myo_c - Myo_m) - koff_myoca * Myo_c
  d(Myo_m)/dtime = kon_myomg * Mgi * (Bmax_myosin - Myo_c - Myo_m) - koff_myomg * Myo_m
  d(SRB)/dtime = kon_sr * Ca_i * (Bmax_SR - SRB) - koff_sr * SRB
  J_CaB_cytosol = kon_tncl * Ca_i * (Bmax_TnClow - Tn_CL) - koff_tncl * Tn_CL + kon_tnchca * Ca_i * (Bmax_TnChigh - Tn_CHc - Tn_CHm) - koff_tnchca * Tn_CHc + kon_tnchmg * Mgi * (Bmax_TnChigh - Tn_CHc - Tn_CHm) - koff_tnchmg * Tn_CHm + kon_cam * Ca_i * (Bmax_CaM - CaM) - koff_cam * CaM + kon_myoca * Ca_i * (Bmax_myosin - Myo_c - Myo_m) - koff_myoca * Myo_c + kon_myomg * Mgi * (Bmax_myosin - Myo_c - Myo_m) - koff_myomg * Myo_m + kon_sr * Ca_i * (Bmax_SR - SRB) - koff_sr * SRB
Component Junctional_and_SL_Ca_Buffers
  values: SLL_j = 0.00738584 mM, SLL_sl = 0.00988179 mM, SLH_j = 0.0734662 mM, SLH_sl = 0.1144 mM
  d(SLL_j)/dtime = kon_sll * Ca_j * (Bmax_SLlowj - SLL_j) - koff_sll * SLL_j
  d(SLL_sl)/dtime = kon_sll * Ca_sl * (Bmax_SLlowsl - SLL_sl) - koff_sll * SLL_sl
  d(SLH_j)/dtime = kon_slh * Ca_j * (Bmax_SLhighj - SLH_j) - koff_slh * SLH_j
  d(SLH_sl)/dtime = kon_slh * Ca_sl * (Bmax_SLhighsl - SLH_sl) - koff_slh * SLH_sl
  J_CaB_junction = kon_sll * Ca_j * (Bmax_SLlowj - SLL_j) - koff_sll * SLL_j + kon_slh * Ca_j * (Bmax_SLhighj - SLH_j) - koff_slh * SLH_j
  J_CaB_sl = kon_sll * Ca_sl * (Bmax_SLlowsl - SLL_sl) - koff_sll * SLL_sl + kon_slh * Ca_sl * (Bmax_SLhighsl - SLH_sl) - koff_slh * SLH_sl
Component SR_Ca_Concentrations
  values: Csqn_b = 1.19772 mM, Ca_sr = 0.555181 mM
  d(Csqn_b)/dtime = kon_csqn * Ca_sr * (Bmax_Csqn - Csqn_b) - koff_csqn * Csqn_b
  d(Ca_sr)/dtime = J_serca - (J_SRleak * Vmyo / Vsr + J_SRCarel) - (kon_csqn * Ca_sr * (Bmax_Csqn - Csqn_b) - koff_csqn * Csqn_b)
Component Na_Concentrations
  values: Na_j = 8.32157 mM, Na_sl = 8.32095 mM, Na_i = 8.32115 mM, conc_clamp = 1
  I_Na_tot_junc = I_Na_junc + I_nabk_junc + 3 * I_ncx_junc + 3 * I_nak_junc + I_CaNa_junc
  I_Na_tot_sl = I_Na_sl + I_nabk_sl + 3 * I_ncx_sl + 3 * I_nak_sl + I_CaNa_sl
  I_Na_tot_sl2 = 3 * I_ncx_sl + 3 * I_nak_sl + I_CaNa_sl
  I_Na_tot_junc2 = 3 * I_ncx_junc + 3 * I_nak_junc + I_CaNa_junc
  d(Na_j)/dtime = conc_clamp * ((-I_Na_tot_junc) * Cmem / (Vjunc * Frdy) + J_na_juncsl / Vjunc * (Na_sl - Na_j) - dNa_Bj_dt)
  d(Na_sl)/dtime = conc_clamp * ((-I_Na_tot_sl) * Cmem / (Vsl * Frdy) + J_na_juncsl / Vsl * (Na_j - Na_sl) + J_na_slmyo / Vsl * (Na_i - Na_sl) - dNa_Bsl_dt)
  d(Na_i)/dtime = conc_clamp * J_na_slmyo / Vmyo * (Na_sl - Na_i)
Component K_Concentration
  values: K_i = 120 mM
  I_K_tot = I_to + I_kr + I_ks + I_ki - 2 * I_nak + I_CaK + I_kp
  d(K_i)/dtime = 0
Component Ca_Concentrations
  values: Ca_j = 0.000175415 mM, Ca_sl = 0.000106545 mM, Ca_i = 8.72746e-05 mM
  I_Ca_tot_junc = I_Ca_junc + I_cabk_junc + I_pca_junc - 2 * I_ncx_junc
  I_Ca_tot_sl = I_Ca_sl + I_cabk_sl + I_pca_sl - 2 * I_ncx_sl
  d(Ca_j)/dtime = (-I_Ca_tot_junc) * Cmem / (Vjunc * 2 * Frdy) + J_ca_juncsl / Vjunc * (Ca_sl - Ca_j) - J_CaB_junction + J_SRCarel * Vsr / Vjunc + J_SRleak * Vmyo / Vjunc
  d(Ca_sl)/dtime = (-I_Ca_tot_sl) * Cmem / (Vsl * 2 * Frdy) + J_ca_juncsl / Vsl * (Ca_j - Ca_sl) + J_ca_slmyo / Vsl * (Ca_i - Ca_sl) - J_CaB_sl
  d(Ca_i)/dtime = (-J_serca) * Vsr / Vmyo - J_CaB_cytosol + J_ca_slmyo / Vmyo * (Ca_sl - Ca_i)
Component membrane_potential
  values: V_m = -81.423 mV, stim_start = 100 msec, stim_period = 1000 msec, stim_duration = 5 msec, stim_amplitude = -9.5 uA per uF
  i_Stim = {stim_amplitude if time - floor(time / stim_period) * stim_period >= stim_start and time - floor(time / stim_period) * stim_period <= stim_start + stim_duration; otherwise 0}
  I_Na_tot = I_Na_tot_junc + I_Na_tot_sl
  I_Cl_tot = I_ClCa + I_Clbk
  I_Ca_tot = I_Ca_tot_junc + I_Ca_tot_sl
  I_tot = I_Na_tot + I_Cl_tot + I_Ca_tot + I_K_tot
  d(V_m)/dtime = -(I_tot + i_Stim)

This is A novel computational model of the human ventricular action potential and Ca transient (CellML model, repository Chaste/cellml).

Publication: PMID 19835882

This CellML model is part of a CellML 1.1 model, this segment contains all the model equations describing cellular species. It is imported by smaller CellML models which describe different voltage protocols, and does not run as a standalone model. The units are consistent throughout.
ABSTRACT: We have developed a detailed mathematical model for Ca handling and ionic currents in the human ventricular myocyte. Our aims were to: (1) simulate basic excitation-contraction coupling phenomena; (2) use realistic repolarizing K current densities; (3) reach steady-state. The model relies on the framework of the rabbit myocyte model previously developed by our group, with subsarcolemmal and junctional compartments where ion channels sense higher [Ca] vs. bulk cytosol. Ion channels and transporters have been modeled on the basis of the most recent experimental data from human ventricular myocytes. Rapidly and slowly inactivating components of I(to) have been formulated to differentiate between endocardial and epicardial myocytes. Transmural gradients of Ca handling proteins and Na pump were also simulated. The model has been validated against a wide set of experimental data including action potential duration (APD) adaptation and restitution, frequency-dependent increase in Ca transient peak and [Na](i). Interestingly, Na accumulation at fast heart rate is a major determinant of APD shortening, via outward shifts in Na pump and Na-Ca exchange currents. We investigated the effects of blocking K currents on APD and repolarization reserve: I(Ks) block does not affect the former and slightly reduces the latter; I(K1) blockade modestly increases APD and more strongly reduces repolarization reserve; I(Kr) blockers significantly prolong APD, an effect exacerbated as pacing frequency is decreased, in good agreement with experimental results in human myocytes. We conclude that this model provides a useful framework to explore excitation-contraction coupling mechanisms and repolarization abnormalities at the single myocyte level.
The original paper reference is cited below:
A novel computational model of the human ventricular action potential and Ca transient, Eleonora Grandi, Francesco S. Pasqualini, Donald M. Bers, 2010, Journal of Molecular and Cellular Cardiology, volume 48, 112-121. PubMed ID: 19835882